Methylisocitrate lyase (prpB, b0331, UniProt P77541); also called 2-methylisocitrate lyase

Organism: Escherichia coli K-12 MG1655
EC: 4.1.3.30
General function: Involved in catalytic activity
Specific function: Catalyzes the formation of pyruvate and succinate from 2-methylisocitrate

Metabolites:
Methylisocitric acid; Pyruvic acid; Succinic acid

Gene Ontology:
Function: carbon-carbon lyase activity; catalytic activity; lyase activity; methylisocitrate lyase activity; oxo-acid-lyase activity
Process: carboxylic acid metabolic process; cellular metabolic process; metabolic process; monocarboxylic acid metabolic process; organic acid metabolic process; oxoacid metabolic process; propionate catabolic process; propionate catabolic process, 2-methylcitrate cycle; propionate metabolic process

References:
PMID 9278503, PMID 16738553, PMID 9325432